Kinetic measurements of one enzymatic reaction
Saccharomyces cerevisiae: leukotriene-A4 hydrolase (EC 3.3.2.6), LAP2 (Q10740). Source: Cloning and characterization of a bifunctional leukotriene A(4) hydrolase from Saccharomyces cerevisiae (PMID 10574934).
  - forward direction; cofactor Zn2+; recombinant; pH 7.5, 22 °C; Vmax 6e-06 ± 1.833e-06 mol s^-1 g^-1, kcat/Km(L-Methionine-p-nitroanilide) 230 ± 10 M^-1 s^-1, Km(L-Methionine-p-nitroanilide) 0.0018 ± 0.00045 M

Reaction: H2O + L-Methionine-p-nitroanilide <-> L-Methionine + 4-Nitroaniline (SABIO-RK)